EC 4.2.3.78: beta-chamigrene synthase (BRENDA)
Reaction: (2E,6E)-farnesyl diphosphate = (+)-beta-chamigrene + diphosphate
Class: Lyases > Carbon-oxygen lyases > Acting on phosphates
Synonyms: At5g44630

Protein:
- BS (Q4KSH9); Arabidopsis thaliana [Wu 2005, Tholl 2005]

Natural substrates and products:
- (2E,6E)-farnesyl diphosphate -> (+)-beta-chamigrene + diphosphate; Arabidopsis thaliana [Wu 2005, Tholl 2005]

Substrates and products:
- (2E,6E)-farnesyl diphosphate -> (+)-beta-chamigrene + diphosphate (the recombinant enzyme produces (+)-alpha-barbatene, (+)-thujopsene and (+)-beta-chamigrene plus traces of other sesquiterpenoids); Arabidopsis thaliana [Tholl 2005]
- (2E,6E)-farnesyl diphosphate -> (+)-beta-chamigrene + diphosphate (the recombinant enzyme produces 27.3% (+)-alpha-barbatene, 17.8% (+)-thujopsene and 9.9% (+)-beta-chamigrene); Arabidopsis thaliana [Wu 2005]

Source tissue:
- flower (expressed in several parts of the Arabidopsis flower, strong expression of At5g44630 in intrafloral nectaries); Arabidopsis thaliana [Tholl 2005]

Cloning:
- expression in Escherichia coli; Arabidopsis thaliana [Tholl 2005]

Names used:
- At5g44630 (ordered locus name); Arabidopsis thaliana [Wu 2005, Tholl 2005]

References:
[Wu 2005] Wu, S.; Schoenbeck, M.A.; Greenhagen, B.T.; Takahashi, S.; Lee, S.; Coates, R.M.; Chappell, J. Surrogate splicing for functional analysis of sesquiterpene synthase genes (2005), Plant Physiol., 138, 1322-1333.
[Tholl 2005] Tholl, D.; Chen, F.; Petri, J.; Gershenzon, J.; Pichersky, E. Two sesquiterpene synthases are responsible for the complex mixture of sesquiterpenes emitted from Arabidopsis flowers (2005), Plant J., 42, 757-771.